2,5-Diphenyl-3-(1-naphthyl)tetrazolium (cpd30641) in ModelSEED biochemistry

formula C23H18N4, charge 0, mass 350.0

Formed in:
- 2,5-Diphenyl-3-(1-naphthyl)tetrazolium [inside] <=> 2,5-Diphenyl-3-(1-naphthyl)tetrazolium [outside] (rxn39113)